A compound

[Properties]
  Formula: C3H8N2O
  Exact mass: 88.0637
  Mol weight: 88.11

[Reactions]
  this compound + H2O <=> beta-Alanine + Ammonia (R09648, EC 3.5.1.100)

Name of this compound: beta-Alaninamide
KEGG compound C19779
Also called: beta-Alanine amide; 3-Aminopropionamide

[Cross-references]
  CAS: 4726-85-6
  PubChem: 135626246
